Pathway figure: Biogenesis mechanism of (a) exosomes and (b) MV, and their release processes which are coordinated through two different intracellular pathways, such as exosomes generation pathway and lysosomal degradation pathway
Paper: A Comprehensive Picture of Extracellular Vesicles and Their Contents. Molecular Transfer to Cancer Cells. Ancuta Jurj, et al. Cancers (Basel). 2020 Feb;12(2):298. PMC7072213, F2
Candidate Homo sapiens genes, from OCR of the figure and alias matching: SDCBP, RAB27A, RAB27B, RAB35

Caption: Biogenesis mechanism of (a) exosomes and (b) MV, and their release processes which are coordinated through two different intracellular pathways, such as exosomes generation pathway and lysosomal degradation pathway. The exosomes formation starts with an active process, called endocytosis, where the cells internalized the material in the extracellular fluid to form internal vesicles (early and late endosomes). Through the inward budding of the late endosomal membrane, multivesicular bodies (MVBs) are formed. Moreover, MVBs can fuse with the lysosomes where their content is degraded or can traffic and fuse with the plasma membrane to release the content into the extracellular matrix. The exosomes generation pathway can be regulated through ESCRT-dependent or via ESCRT-independent pathway. Both processes, (MVBs fusion with the plasma membrane and exosomes release) use for regulation Rab GTPases (Rab7A < Rab11, Rab27A, Rab27B, and Rab35) and SNARE protein complex.
